Organism: Aspergillus fischeri (strain ATCC 1020 / DSM 3700 / CBS 544.65 / FGSC A1164 / JCM 1740 / NRRL 181 / WB 181) (Neosartorya fischeri)

Member: Probable E3 ubiquitin-protein ligase hulA, gene hulA, UniProt A1D3C5, EC 2.3.2.26
  S-ubiquitinyl-[E2 ubiquitin-conjugating enzyme]-L-cysteine + [acceptor protein]-L-lysine = [E2 ubiquitin-conjugating enzyme]-L-cysteine + N(6)-ubiquitinyl-[acceptor protein]-L-lysine.
  Location: Cytoplasm
Member: Probable E3 ubiquitin ligase complex SCF subunit sconB, gene sconB, UniProt A1DHW6
  Function: Component of the SCF(sconB) E3 ubiquitin ligase complex involved in the regulation of sulfur metabolite repression, probably by mediating the inactivation or degradation of the metR transcription factor.
Member: E3 ubiquitin ligase complex SCF subunit sconC, gene sconC, UniProt A1CZG3
  Function: Essential component of the SCF (SKP1-CUL1-F-box protein) E3 ubiquitin ligase complexes, which mediate the ubiquitination and subsequent proteasomal degradation of target proteins. Controls sulfur metabolite repression, probably by mediating the inactivation or degradation of the metR transcription factor (By similarity).

Pathway: protein ubiquitination (protein modification) in Aspergillus fischeri (strain ATCC 1020 / DSM 3700 / CBS 544.65 / FGSC A1164 / JCM 1740 / NRRL 181 / WB 181) (Neosartorya fischeri).
